Possible Homo sapiens genes, matched automatically to the figure's text: RAF1, ELK1, BDNF, PAX6, ARC

Caption: Both endogenous and synthetic cannabinoids elicit their effects by binding to CB1Rs (, , , ). CB1Rs are seven-transmembrane-domain, G protein-coupled receptors located in the cell membrane (). CB1R signaling leads to inhibition of adenylate cyclase (AC) activity (, , ), N-type voltage-gated calcium channels (, , , ), N-type and P/Q-type calcium channels and D-type potassium channels (, ) and activate A-type and inwardly rectifying potassium channels (GIRKs) (). CB1Rs also participate in the regulation of neurotransmitter release (, ) and inhibit synaptic transmission (, ). The actions on Ca2+ channels and AC are thought to be mediated by the G protein α subunits, while the βγ subunits activate GIRK and PI3K. The βγ complex further activates the p38/JNK/ERK1/2 pathways, followed by phosphorylation of several downstream targets, such as cPLA2, ELK-1, c-fos, c-Jun and CREB, leading to the expression of target genes such as krox-24 and BDNF (, ). PI3K mediates the AKT-induced inhibition of CREB activation (). Inhibition of AC and the subsequent decrease in cAMP reduces the activation of cAMP-dependent protein kinase (PKA), resulting in reduced phosphorylation of K+ channels (, , ). Inhibition of ERK1/2 activation followed by inhibition of CaMKIV and CREB phosphorylation has also been found under certain conditions in vivo, leading to inhibition of Arc expression (, ). Stimulatory effects are shown by (→) arrows and inhibitory effects by (⊥) arrows.
Paper: Endocannabinoid System in Neurodegenerative Disorders. Balapal S. Basavarajappa, et al. J Neurochem. ;142(5):624-648. PMC5669051, F1
Pathway figure: Endocannabinoid System in Neurodegenerative Disorders
